MNXR180521: dCDP Kinase

Reaction: dCTP + ADP = ATP + Deoxy-CDP
Not balanced or not checked.
Compounds:
- dCTP (MNXM360; chebi:61481), C9H12N3O13P3, charge -4, SMILES NC1=NC(=O)N([C@H]2C[C@H](O)[C@@H](COP(=O)([O-])OP(=O)([O-])OP(=O)([O-])[O-])O2)C=C1
- ADP (MNXM40333; chebi:456216), C10H12N5O10P2, charge -3, SMILES NC1=NC=NC2=C1N=CN2[C@@H]1O[C@H](COP(=O)([O-])OP(=O)([O-])[O-])[C@@H](O)[C@H]1O
- ATP (MNXM3; chebi:30616), C10H12N5O13P3, charge -4, SMILES NC1=NC=NC2=C1N=CN2[C@@H]1O[C@H](COP(=O)([O-])OP(=O)([O-])OP(=O)([O-])[O-])[C@@H](O)[C@H]1O
- Deoxy-CDP (MNXM507646; seedM:cpd29980)
EC numbers: 2.7.4.6 (nucleoside-diphosphate kinase)

The same reaction in each source database:
- ModelSEED rxn34038 (dCDP Kinase; JM_Cre_456): ATP + Deoxy-CDP = ADP + dCTP
- ModelSEED rxn34039 (dCDP Kinase; JM_Cre_458): ATP + Deoxy-CDP = ADP + dCTP
- ModelSEED rxn34040 (dCDP Kinase; JM_Cre_460): ATP + Deoxy-CDP = ADP + dCTP
